# Putative cystathionine gamma-synthase YML082W (YML082W, UniProt Q04533); also called O-succinylhomoserine (thiol)-lyase

Organism: Saccharomyces cerevisiae S288C
EC: 2.5.1.48
General function: Involved in pyridoxal phosphate binding
Specific function: O(4)-succinyl-L-homoserine + L-cysteine = L- cystathionine + succinate

## Reactions
L-Cysteine + O-Acetyl-L-homoserine => Acetic acid + L-Cystathionine + hydron
O-Succinyl-L-homoserine + water <=> hydron + Ammonium + 2-Ketobutyric acid + Succinic acid

## Pathways
Selenocompound metabolism (PW002472); Sulfur metabolism (PW002483); Cysteine and methionine metabolism (ec00270); Selenocompound metabolism (ec00450); Sulfur metabolism (ec00920)

## Metabolites
L-Cysteine; Acetic acid; 2-Ketobutyric acid; O-Acetyl-L-homoserine; L-Cystathionine; Succinic acid; Ammonium; hydron; water; O-Succinyl-L-homoserine

## Gene Ontology
Function: binding; cofactor binding; pyridoxal phosphate binding; catalytic activity
Process: cellular metabolic process; cellular amino acid and derivative metabolic process; cellular amino acid metabolic process; metabolic process

## References
PMID 9169872, PMID 14562106, PMID 18407956